# Citalopram (USP/INN)
KEGG drug D07704
Also called: Citadur (TN)

[Properties]
  Formula: C20H21FN2O
  Exact mass: 324.1638
  Mol weight: 324.39

[Efficacy]
  Antidepressant, Selective serotonin reuptake inhibitor (SSRI)

[Targets]
  SLC6A4 (HTT)

[Pathways of the targets]
  Serotonergic synapse (hsa04726)

[Metabolism]
  Enzyme: CYP3A4, CYP2D6
  Transporter: ABCB1

[Interactions]
  CYP inhibition: CYP2C19

[Class]
  Neuropsychiatric agent
  DG01659  Selective serotonin reuptake inhibitor (SSRI)
  Metabolizing enzyme substrate
  DG01644  CYP2D6 substrate
  DG01633  CYP3A/CYP3A4 substrate
  DG02913  CYP3A4 substrate
  Metabolizing enzyme inhibitor
  DG01933  CYP2C19 inhibitor
  Transporter substrate
  DG01665  ABCB1 substrate

[Classification]
  Anatomical Therapeutic Chemical (ATC) classification > N NERVOUS SYSTEM > N06 PSYCHOANALEPTICS > N06A ANTIDEPRESSANTS > N06AB Selective serotonin reuptake inhibitors > N06AB04 Citalopram
  Drug groups > Neuropsychiatric agent > DG01659  Selective serotonin reuptake inhibitor (SSRI) > DG00943  Citalopram
  Drug groups > Metabolizing enzyme substrate > DG01644  CYP2D6 substrate > DG00943  Citalopram
  Drug groups > Metabolizing enzyme substrate > DG01633  CYP3A/CYP3A4 substrate > DG02913  CYP3A4 substrate > DG00943  Citalopram
  Drug groups > Metabolizing enzyme inhibitor > DG01933  CYP2C19 inhibitor > DG00943  Citalopram
  Drug groups > Transporter substrate > DG01665  ABCB1 substrate > DG00943  Citalopram
  Target-based classification of drugs > Transporters > Solute carrier family > SLC6 > SLC6A4 (HTT)
  Drug metabolizing enzymes and transporters [br08309.html] > Drug metabolizing enzymes
  Drug metabolizing enzymes and transporters [br08309.html] > Drug transporters

[Comment]
  Citalopram derivative
  Same as: C07572
  ATC code: N06AB04
  Chemical structure group: DG00943
  Product (DG00943): D00822<US>

[Cross-references]
  CAS: 59729-33-8
  PubChem: 51092001
  ChEBI: 3723 77397
  LigandBox: D07704
  J-GLOBAL: J18.081E
